Reaction: 3-Iodo-L-tyrosine + hhIYD-FMN <-> Enzyme-ligand complex (SABIO-RK)

Haliscomenobacter hydrossis: iodotyrosine deiodinase (EC 1.21.1.1), IYD (F4KU78). Source: Active Site Binding Is Not Sufficient for Reductive Deiodination by Iodotyrosine Deiodinase (PMID 28157283).
  3-Iodo-L-tyrosine + hhIYD-FMN => Enzyme-ligand complex